EC 2.4.1.207: xyloglucan:xyloglucosyl transferase (BRENDA) (part 13 of 15)
Reaction: breaks a beta-(1->4) bond in the backbone of a xyloglucan and transfers the xyloglucanyl segment on to O-4 of the non-reducing terminal glucose residue of an acceptor, which can be a xyloglucan or an oligosaccharide of xyloglucan

Cloning (continued):
- gene XET1, DNA and amino acid sequence determination and analysis, cloning from germinating seeds, sequence comparisons and phylogenetic tree; Sinopodophyllum hexandrum [Dogra 2016]
- gene XET16A, expression analysis by real-time semi-quantitative RT-PCR, overexpression in Arabidopsis thaliana; Populus tremula x Populus tremuloides [Miedes 2013]
- gene xet6.3, sequence comparisons and analysis, recombinant expression of His-/FLAG-tagged wild-type and mutant enzymes in Escherichia coli strain XL10-Gold, recombinant expression of His-/FLAG-tagged wild-type and mutant enzymes in Pichia pastoris strain GS115, from the latter the enzymes are secreted; Tropaeolum majus [Stratilova 2019]
- gene XTH1, DNA and amino acid sequence determination and analysis, phylogenetic analysis, quantitative real-time RT-PCR enzyme expression analysis, constitutive recombinant expression in Nicotiana tabacum plants via transfection with Agrobacterium tumefaciens strain AGL0; Populus tremula [Kuluev 2018]
- gene XTH1, DNA and amino acid sequence determination and analysis, quantitative real-time RT-PCR enzyme expression analysis; Populus tremula [Kuluev 2018]
- gene XTH1, DNA and amino acid sequence determination and analysis, sequence comparisons and phylogenetic tree, quantitative real-time (qRT)-PCR expession analysis, recombinant expression of GFP-tagged isozyme in onion epidermal cells, recombinant expression of His-tagged enzyme in Escherichia coli strain BL21; Diospyros kaki [Han 2015b]
- gene XTH1, recombinant expression of His-tagged enzyme in Pichia pastoris; Pinus radiata [Morales-Quintana 2019]
- gene XTH10, isolation of genes XTH2 and XTH10 from an SSH library for the Taishanzaoxia apple, recombinant expression in Solanum lycopersicum plants via Agrobacterium tumefaciens strain LBA4404 transfection method; Malus domestica [Zhang 2017]
- gene XTH15, recombinant expression in Pichia pastoris; Arabidopsis thaliana [Shi 2015a]
- gene XTH15, recombinant expression in Pichia pastoris strain X33, the enzyme is secreted; Arabidopsis thaliana [Shi 2015b]
- gene XTH2, cloned from young leaves, recombinant expression in Pichia pastoris strain X-33, subcloning in Escherichia coli; Fragaria chiloensis [Morales-Quintana 2020]
- gene XTH2, DNA and amino acid sequence determination and analysis, sequence comparisons and phylogenetic tree, quantitative real-time (qRT)-PCR expession analysis, recombinant expression of GFP-tagged isozyme in onion epidermal cells, recombinant expression of His-tagged enzyme in Escherichia coli strain BL21; Diospyros kaki [Han 2015b]
- gene XTH2, isolation of genes XTH2 and XTH10 from an SSH library for the Taishanzaoxia apple, recombinant expression in Solanum lycopersicum plants via Agrobacterium tumefaciens strain LBA4404 transfection method; Malus domestica [Zhang 2017]
- gene XTH30, recombinant expression of GFP- or YFP-tagged isozyme XTH30 in Arabidopsis thaliana and heterologous expression of wild-type and mutant enzymes in Nicotiana benthamiana leaves via Agrobacterium tumefaciens strain GV3101-mediated transformation, real-time PCR enzyme expression analysis. Expression of a XTH30 promoter::GUS construct in Arabidopsis thaliana; Arabidopsis thaliana [Yan 2019]
- gene XTH31, recombinant expression in Pichia pastoris; Arabidopsis thaliana [Shi 2015a]
- gene XTH31, recombinant expression in Pichia pastoris strain X33, the enzyme is secreted; Arabidopsis thaliana [Shi 2015b]
- gene XTH6, DNA and amino acid sequence determination and analysis, sequence comparisons and phylogenetic tree, quantitative real-time PCR expession analysis, recombinant expression of GFP-tagged isozyme in onion epidermal cells. Recombinant expression of DkXTH6 without the signal peptide in Escherichia coli strain BL21; Diospyros kaki [Han 2016a]
- gene XTH7, DNA and amino acid sequence determination and analysis, sequence comparisons and phylogenetic tree, quantitative real-time PCR expession analysis, recombinant expression of GFP-tagged isozyme in onion epidermal cells, recombinant expression of DkXTH7 without the signal peptide in Escherichia coli strain BL21; Diospyros kaki [Han 2016a]
- gene XTH8, DNA and amino acid sequence determination and analysis, sequence comparisons and phylogenetic tree, transient expression in onion epidermal cells at the cell wall, recombinant overexpression of DkXTH8 in Arabidopsis thaliana and in Solanum lycopersicum; Diospyros kaki [Han 2016b]
- genes GhXTH1, GhXTH2, and GhXTH3, DNA and amino acid sequence determination and analysis, genetic structure, expression analysis, recombinant overexpression of isozyme GHXTH1 in transgenic cotton plants using Agrobacterium tumefaciens transfection method under transcriptional control of the CaMV 35S promoter; Gossypium hirsutum [Lee 2010]
- genes SIXTH13-SlXTH25, DNA and amino acid sequence determination and analysis, phylogenetic analysis, isozyme expression analysis by quantitative real-time PCR; Solanum lycopersicum [Munoz-Bertomeu 2013]
- genes XET1 and NXG1 encode 2 enzyme forms, XET1 cDNA is cloned and sequenced, amino acid sequence of NGX1; Tropaeolum majus [Rose 1996]
- identification of several genes designated Ac(F153)XTH1 to Ac(F153)XTH24, sequence comparisons and phylogenetic analysis, genetic structure analysis and pattern of the motif in XTHs, genome-wide analysis, quantitative real-time PCR expression analysis. Detailed overview; Ananas comosus [Li 2019]
- identification of several genes designated Ac(MD2)XTH1 to Ac(MD2)XTH24, sequence comparisons and phylogenetic analysis, genetic structure analysis and pattern of the motif in XTHs, genome-wide analysis, quantitative real-time PCR expression analysis. Detailed overview; Ananas comosus [Li 2019]
- into the pBIm and pCAM-BIA1300 vector, and into the pPIC6A expression vector for the production of recombinant AtXTH21 protein using the Pichia pastoris expression system; Arabidopsis thaliana [Liu 2007]
- into the pET28a+ vector for transformation of Escherichia coli BL21 cells, into the pPICZalphaA vector for transformation of Pichia pastoris X-33 cells, into the pCAMBIA1302 and pCAMBIA1300 vectors for transformation of onion and Arabidopsis thaliana cells, respectively; Zea mays [Genovesi 2008]
- into the pMD-18T vector; Dianthus caryophyllus, Dimocarpus longan [Song 2007, Feng 2008]
- isoform XTH14 is expressed in Escherichia coli BL21 cells; Actinidia chinensis [Atkinson 2009]
- isoform XTH5 is expressed in Escherichia coli BL21 cells; Actinidia deliciosa [Atkinson 2009]
- isoform XTH7 is expressed in Escherichia coli BL21 cells; Actinidia deliciosa [Atkinson 2009]
- LeEXT gene encoding XET is cloned; Solanum lycopersicum [Catala 1997]
- NtXET-1 is cloned and expressed in Escherichia coli, ORF encodes a 295 amino acids protein, cDNA is cloned in sense and antisense orientation, creation of transgenic tobacco plants with reduced NtXET-1 expression: 2 independent lines with reduced total XET activity by 56% and 37%, respectively, in midribs of tobacco plants transformed with an antisense construct, which exhibit an at least 20% increase in the average MW of xyloglucan; Nicotiana tabacum [Herbers 2001]
- phylogenetic tree and expression analysis of XTH genes, transgenic overexpression of PtxtXET16-34 in Populus tremula x tremuloides; Populus tremula x Populus tremuloides [Nishikubo 2011]
- phylogenetic tree of xyloglucan endotransglucosylase/hydrolases (XTHs) from different species, overexpression of FvXTH6 in Fragaria x ananassa cv. Elsanta fruits, coexpression with FvXTH9, recombinant expression in Nicotiana tabacum cv. Samsum Agrobacterium tumefaciens GV3101/pSoup transfection system for localization studies, recombinant expression of His-tagged enzyme in Saccharomyces cerevisiae INVSc1 cells; Fragaria vesca [Witasari 2019]
- phylogenetic tree of xyloglucan endotransglucosylase/hydrolases (XTHs) from different species, overexpression of FvXTH9 in Fragaria x ananassa cv. Elsanta fruits, coexpression with FvXTH6, recombinant expression in Nicotiana tabacum cv. Samsum via Agrobacterium tumefaciens GV3101/pSoup transfection system for localization studies, recombinant expression of His-tagged enzyme in Saccharomyces cerevisiae INVSc1 cells; Fragaria vesca [Witasari 2019]
- PttXET16-34 is cloned and recombinantly expressed in Pichia pastoris; Populus tremula x Populus tremuloides [Saura-Valls 2008, Piens 2008]
- PttXET16A, a XET isoform in secondary vascular tissues and a member of XET subfamily I, is cloned, sequenced and expressed in Escherichia coli BL21(DE3), structure of the coding sequence; Populus tremula x Populus tremuloides [Bourquin 2002]
- recombinant I expression in Pichia pastoris; Populus tremula [Johansson 2003]
- single copy gene, cDNA encoding XET is cloned, sequenced and encodes a 33.5 kDa precursor polypeptide, which is subsequently processed to a 31 kDa mature protein, NXG1 and 2 may be different alleles of the XET gene; Tropaeolum majus [de Silva 1993]
- small multi-gene family encodes XET: tXETB1, -B2, -B3 and -B4, tXET-B2 is cloned, sequenced and overexpressed in Escherichia coli, nucleotide and amino acid sequence of tXET-B1; Solanum lycopersicum [Arrowsmith 1995]
- TCH4 is a member of the XET-related gene family; Arabidopsis thaliana [Purugganan 1997, Antosiesicz 1997]
- XTH gene DcXTH4, DNA and amino acid sequence determination and analysis, genetic structure, sequence comparisons, and quantitative tissse expression analysis by real-time RT-PCR; Dianthus caryophyllus [Harada 2011]

Purification:
- 3000fold, AdXET6; Actinidia deliciosa [Schröder 1998]
- 87fold, from apoplastic space of epicotyls; Vigna angularis [Nishitani 1992]
- ammonium sulfate precipitation, Hi-Trap SP Sepharose column chromatography, Superdex 75 gel filtration; Arabidopsis thaliana [Maris 2009]
- ammonium sulfate precipitation, Sepharose Q column chromatography, phenyl Sepharose column chromatography and Bio-Gel P60 gel filtration; Hordeum vulgare [Hrmova 2009]
- ammonium sulfate precipitation, Sepharose Q column chromatography, phenyl Sepharose column chromatography, chromatofocusing on PBE-94, and Bio-Gel P-60 gel filtration; Hordeum vulgare [Hrmova 2007]
- direct elution from the acrylamide gel; Cicer arietinum [Jimenez 2006]
- general, mechanism-based method for purification, about 200fold, step-wise addition of (NH4)2SO4 reveals distinct isoforms; Vigna radiata var. radiata, Brassica oleracea [Steele 1999]
- His-tagged recombinant tXET-B2, expressed in Escherichia coli; Solanum lycopersicum [Arrowsmith 1995]
- His-Trap chelating column chromatography; Actinidia deliciosa, Actinidia chinensis [Atkinson 2009]
- immobilized metal affinity chromatography; Hordeum vulgare [Vaaje-Kolstad 2010a]
- isozymes sXET and eXET from germinated seeds, i.e. cotyledons, and from epicotyls, respectively, to near homogeneity by ammonium sulfate fractionation, anion exchange chromatography, adsorption and desorption of the enzyme-substrate complex on cellulose, and hydrophobic-interaction chromatography; Tropaeolum majus [Sulova 2003b]
- native enzyme by ultrafiltration, dialysis, and gel filtration, recombinant His-tagged enzyme from Escherichia coli strain BL21 by nickel affinity chromatography and dialysis; Diospyros kaki [Han 2015b]
- native enzyme from florets to homogeneity by adsorption chromatography, 55-140fold purification dependent on different assay methods for quantification; Brassica oleracea var. botrytis [Henriksson 2003]
- Ni-substituted chelating Sepharose FF column chromatography; Betula pendula [Toikkanen 2007]
- partial; Brassica oleracea [Takeda 2004]
- partial, recombinant TCH4, Meri-5, EXGT and XTR9, expressed in Sf9 insect cells; Arabidopsis thaliana [Campbell 1999]
- PD-10 column chromatography and UNO Q column chromatography; Solanum lycopersicum [Saladie 2006]
- polyanion SI column chromatography, Spheron phosphate column chromatography, and Superdex 75 gel filtration; Tropaeolum majus [Stratilova 2010]
- protein extracts from bean cells are prepared; Phaseolus vulgaris [Alonso-Simon 2007]
- proteins are extracted from tomato plants; Solanum lycopersicum [Miedes 2007]
- recombinant AtXTH12 partially from Pichia pastoris by ammonium sulfate fractionation; Arabidopsis thaliana [Maris 2011]
- recombinant AtXTH13 partially from Pichia pastoris by ammonium sulfate fractionation, AtXTH13 is purified to apparent homogeneity by xylogluco-oligosaccharide affinity chromatography; Arabidopsis thaliana [Maris 2011]
- recombinant AtXTH17 partially from Pichia pastoris by ammonium sulfate fractionation; Arabidopsis thaliana [Maris 2011]
- recombinant AtXTH18 partially from Pichia pastoris by ammonium sulfate fractionation; Arabidopsis thaliana [Maris 2011]
- recombinant AtXTH19 partially from Pichia pastoris by ammonium sulfate fractionation; Arabidopsis thaliana [Maris 2011]
- recombinant enzyme from Pichia pastoris by strong cation exchange chromatography and gel filtration in a sequential combination; Populus tremula x Populus tremuloides [Johansson 2004]
- recombinant enzyme XTH2 12.43fold from Pichia pastoris by anion exchange chromatography, cation exchange chromatography, desalting gel filtration, and affinity chromatography; Fragaria chiloensis [Morales-Quintana 2020]
- recombinant extracellular His-/FLAG-tagged wild-type and mutant enzymes expressed from Pichia pastoris strain GS115 by nickel affinity chromatography and desalting gel filtration; Tropaeolum majus [Stratilova 2019]
- recombinant His-tagged enzyme from Saccharomyces cerevisiae INVSc1 cells by nickel affinity chromatography; Fragaria vesca [Witasari 2019]
- recombinant His-tagged isozyme DkXTH3 from Escherichia coli strain BL21 by affinity chromatography, urea denaturation, refolding dialysis and ultrafiltration; Diospyros kaki [Han 2015a]
- recombinant His-tagged isozyme DkXTH4 from Escherichia coli strain BL21 by affinity chromatography, urea denaturation, refolding dialysis and ultrafiltration; Diospyros kaki [Han 2015a]
- recombinant His-tagged isozyme DkXTH5 from Escherichia coli strain BL21 by affinity chromatography, urea denaturation, refolding dialysis and ultrafiltration; Diospyros kaki [Han 2015a]
- recombinant His-tagged isozyme without the N-terminal leader sequence from Escherichia coli strain BL21 by affinity chromatography, urea denaturation, refolding dialysis and ultrafiltration; Diospyros kaki [Han 2015a]
- recombinant His-tagged mature coding region of isozyme DkXTH1 from Escherichia coli strain BL21 by affinity chromatography, urea denaturation, refolding dialysis and ultrafiltration; Diospyros kaki [Han 2015a]
- recombinant His-tagged XTH1 from Pichia pastoris by anion exchange chromatography and nickel affinity chromatography; Pinus radiata [Morales-Quintana 2019]
- recombinant His6-tagged PttXET16A, expressed in Escherichia coli BL21(DE3); Populus tremula x Populus tremuloides [Bourquin 2002]
- recombinant I, expressed in Pichia pastoris; Populus tremula [Johansson 2003]
- recombinant NtXET-1, expressed in Escherichia coli; Nicotiana tabacum [Herbers 2001]
- recombinant TCH4 protein expressed in Escherichia coli; Arabidopsis thaliana [Purugganan 1997]
- recombinant wild-type and mutant enzymes from Pichia pastoris by ultrafiltration, one or two steps of cation exchange chromatography, dialysis, and adsorption chromatography; Populus tremula x Populus tremuloides [Kallas 2005]
- Sepharose Q column chromatography, Phenyl-Sepharose chromatography, PBE-94 column chromatography and Bio-Gel P-60 gel filtration; Hordeum vulgare [Hrmova 2007]
- SP-Sepharose fast flow column chromatography and S-source 15S gel filtration; Populus tremula x Populus tremuloides [Bollok 2005]
- Supelclean ENVI-8 SPE column gel filtration; Populus tremula x Populus tremuloides [Gustavsson 2005]
- TCH4 and EXGT; Arabidopsis thaliana [Steele 2001]

Names used:
- cf. EC 3.2.1.151; Diospyros kaki [Han 2016a]
- see also EC 2.4.1.B52; Fragaria vesca [Witasari 2019]
- see also EC 3.2.1.151; Arabidopsis thaliana [Shi 2015b]
- the enzyme belongs to the 29-member xyloglucan endotransglucosylase/hydrolase XTH gene family; Oryza sativa [Yokoyama 2004]
- the enzyme belongs to the glycosyl hydrolase family 16, i.e. GH16; Brassica oleracea var. botrytis, Populus tremula x Populus tremuloides [Henriksson 2003, Kallas 2005, Johansson 2004]
- Ac(F153)XTH1; Ananas comosus [Li 2019]
- Ac(MD2)XTH1; Ananas comosus [Li 2019]
- AtXTH12; Arabidopsis thaliana [Maris 2011]
- AtXTH13; Arabidopsis thaliana [Maris 2011]
- AtXTH17; Arabidopsis thaliana [Maris 2011]
- AtXTH18; Arabidopsis thaliana [Maris 2011, Miedes 2013]
- AtXTH19; Arabidopsis thaliana [Maris 2011, Miedes 2013]
- AtXTH20; Arabidopsis thaliana [Miedes 2013]
- AtXTH21; Arabidopsis thaliana [Liu 2007]
- AtXTH24; Arabidopsis thaliana [Takeda 2008, Sharples 2017]
- BR1 (isozyme); Solanum lycopersicum [Miedes 2009]
- BXET; Betula pendula [Toikkanen 2007]
- DcXET1; Dianthus caryophyllus [Song 2007]
- DcXET2; Dianthus caryophyllus [Song 2007]
- DcXTH1; Dianthus caryophyllus [Harada 2011]
- DcXTH2; Dianthus caryophyllus [Harada 2011]
- DcXTH3; Dianthus caryophyllus [Harada 2011]
- DcXTH4; Dianthus caryophyllus [Harada 2011]
- DKXTH1; Diospyros kaki [Zhu 2013, Han 2015b]
- DKXTH2; Diospyros kaki [Zhu 2013, Han 2015b]
- DkXTH6; Diospyros kaki [Han 2016a]
- DkXTH7; Diospyros kaki [Han 2016a]
- DkXTH8; Diospyros kaki [Han 2016b]
- DlXET1; Dimocarpus longan [Feng 2008]
- DlXET2; Dimocarpus longan [Feng 2008]
- DlXET3; Dimocarpus longan [Feng 2008]
- endo-transglycosylase; Populus tremula x Populus tremuloides [Baumann 2007]
- endo-xyloglucanase; Tropaeolum majus [Mark 2008]
- endoxyloglucan transferase; Malus domestica, Actinidia eriantha, Actinidia setosa, Actinidia deliciosa, Actinidia hemsleyana, Actinidia chinensis [Atkinson 2009]
- EXGT; Malus domestica, Actinidia eriantha, Actinidia setosa, Actinidia deliciosa, Actinidia hemsleyana, Actinidia chinensis [Atkinson 2009]
- FcXTH2; Fragaria chiloensis [Morales-Quintana 2020]
- FvXTH6; Fragaria vesca [Witasari 2019]
- FvXTH9; Fragaria vesca [Witasari 2019]
- GhXTH1; Gossypium hirsutum [Lee 2010]
- GhXTH2; Gossypium hirsutum [Lee 2010]
- GhXTH3; Gossypium hirsutum [Lee 2010]
- group 3 XTH; Solanum lycopersicum [Saladie 2006]
- GXET; Gerbera hybrid cultivar [Toikkanen 2007]
- HTG; Equisetum fluviatile [Simmons 2015]
- HvXET3; Hordeum vulgare [Vaaje-Kolstad 2010b]
- HvXET4; Hordeum vulgare [Vaaje-Kolstad 2010b]
- HvXET6; Hordeum vulgare [Vaaje-Kolstad 2010b]
- LeXET2; Solanum lycopersicum [Munoz-Bertomeu 2013]
- LeXTH1; Solanum lycopersicum [Olsen 2016]
- MdXTH1; Malus domestica [Munoz-Bertomeu 2013]
- MdXTH10; Malus domestica [Munoz-Bertomeu 2013]
- MdXTH11; Malus domestica [Munoz-Bertomeu 2013]
- MdXTH14; Malus domestica [Munoz-Bertomeu 2013]
- MdXTH3; Malus domestica [Munoz-Bertomeu 2013]
- MdXTH5; Malus domestica [Munoz-Bertomeu 2013]
- MdXTH6; Malus domestica [Munoz-Bertomeu 2013]
- MdXTH7; Malus domestica [Munoz-Bertomeu 2013]
- MdXTH8; Malus domestica [Munoz-Bertomeu 2013]
- MdXTH9; Malus domestica [Munoz-Bertomeu 2013]
- mixed-linkage beta-glucan:xyloglucan endotransglucosylase; Equisetum arvense, Equisetum fluviatile, Equisetum hyemale, Equisetum scirpoides, Equisetum telmateia, Equisetum variegatum, Coleochaete scutata [Fry 2008]
- MLG:xyloglucan endotransglucosylase; Equisetum arvense, Equisetum fluviatile, Equisetum hyemale, Equisetum scirpoides, Equisetum telmateia, Equisetum variegatum, Coleochaete scutata [Fry 2008]

References:
[Nishitani 1992] Nishitani, K.; Tominaga, R. Endo-xyloglucan transferase, a novel class of glycosyltransferase that catalyzes transfer of a segment of xyloglucan molecule to another xyloglucan molecule (1992), J. Biol. Chem., 267, 21058-21064.
[de Silva 1993] de Silva, J.; Jarman, C.D.; Arrowsmith, D.A.; Stronach, M.S.; Chengappa, S.; Sidebottom, C.; Reid, J.S.G. Molecular characterization of a xyloglucan-specific endo-(1-->4)-beta-D-glucanase (xyloglucan endo-transglycosylase) from nasturtium seeds (1993), Plant J., 3, 701-711.
[Catala 1997] Catala, C.; Rose, J.K.C.; Bennett, A.B. Auxin regulation and spatial localization of an endo-1,4-beta-D-glucanase and a xyloglucan endotransglycosylase in expanding tomato hypocotyls (1997), Plant J., 12, 417-426.
[Schröder 1998] Schröder, R.; Atkinson, R.G.; Langenkämper, G.; Redgwell, R.J. Biochemical and molecular characterisation of xyloglucan endotransglycosylase from ripe kiwifruit (1998), Planta, 204, 242-251.
[Purugganan 1997] Purugganan, M.M.; Braam, J.; Fry, S.C. The Arabidopsis TCH4 xyloglucan endotransglycosylase. Substrate specificity, pH optimum, and cold tolerance (1997), Plant Physiol., 115, 181-190.
[Antosiesicz 1997] Antosiesicz, D.M.; Purugganan, M.M.; Polisensky, D.H.; Braam, J. Cellular localization of Arabidopsis xyloglucan endotransglycosylase-related proteins during development and after wind stimulation (1997), Plant Physiol., 115, 1319-1328.
[Rose 1996] Rose, J.K.C.; Brummell, D.A.; Bennett, A.B. Two divergent xyloglucan endotransglycosylases exhibit mutually exclusive patterns of expression in nasturtium (1996), Plant Physiol., 110, 493-499.
[Arrowsmith 1995] Arrowsmith, D.A.; de Silva, J. Characterisation of two tomato fruit-expressed cDNAs encoding xyloglucan endo-transglycosylase (1995), Plant Mol. Biol., 28, 391-403.
[Johansson 2003] Johansson, P.; Denman, S.; Brumer, H.; Kallas, A.M.; Henriksson, H.; Bergfors, T.; Teeri, T.T.; Jones, T.A. Crystallization and preliminary x-ray analysis of a xyloglucan endotransglycosylase from Populus tremula * tremuloides (2003), Acta Crystallogr. Sect. D, 59, 535-537.
[Steele 1999] Steele, N.M.; Fry, S.C. Purification of xyloglucan endotransglycosylases (XETs): A generally applicable and simple method based on reversible formation of an enzyme-substrate complex (1999), Biochem. J., 340, 207-211.
[Steele 2001] Steele, N.M.; Sulova, Z.; Campbell, P.; Braam, J.; Farkas, V.; Fry, S.C. Ten isoenzymes of xyloglucan endotransglycosylase from plant cell walls select and cleave the donor substrate stochastically (2001), Biochem. J., 355, 671-679.
[Herbers 2001] Herbers, K.; Lorences, E.P.; Barrachina, C.; Sonnewald, U. Functional characterisation of Nicotiana tabacum xyloglucan endotransglycosylase (NtXET-1): Generation of transgenic tobacco plants and changes in cell wall xyloglucan (2001), Planta, 212, 279-287.
[Campbell 1999] Campbell, P.; Braam, J. In vitro activities of four xyloglucan endotransglycosylases from Arabidopsis (1999), Plant J., 18, 371-382.
[Bourquin 2002] Bourquin, V.; Nishikubo, N.; Abe, H.; Brumer, H.; Denman, S.; Eklund, M.; Christiernin, M.; Teeri, T.T.; Sundberg, B.; Mellerowicz, E.J. Xyloglucan endotransglycosylases have a function during the formation of secondary cell walls of vascular tissues (2002), Plant Cell, 14, 3073-3088.
[Henriksson 2003] Henriksson, H.; Denman, S.E.; Campuzano, I.D.; Ademark, P.; Master, E.R.; Teeri, T.T.; Brumer, H. N-linked glycosylation of native and recombinant cauliflower xyloglucan endotransglycosylase 16A (2003), Biochem. J., 375, 61-73.
[Kallas 2005] Kallas, A.M.; Piens, K.; Denman, S.E.; Henriksson, H.; Faldt, J.; Johansson, P.; Brumer, H.; Teeri, T.T. Enzymatic properties of native and deglycosylated hybrid aspen (Populus tremulaxtremuloides) xyloglucan endotransglycosylase 16A expressed in Pichia pastoris (2005), Biochem. J., 390, 105-113.
[Johansson 2004] Johansson, P.; Brumer, H.3rd.; Baumann, M.J.; Kallas, A.M.; Henriksson, H.; Denman, S.E.; Teeri, T.T.; Jones, T.A. Crystal structures of a poplar xyloglucan endotransglycosylase reveal details of transglycosylation acceptor binding (2004), Plant Cell, 16, 874-886.
[Yokoyama 2004] Yokoyama, R.; Rose, J.K.; Nishitani, K. A surprising diversity and abundance of xyloglucan endotransglucosylase/hydrolases in rice. Classification and expression analysis (2004), Plant Physiol., 134, 1088-1099.
[Sulova 2003b] Sulova, Z.; Baran, R.; Farkas, V. Divergent modes of action on xyloglucan of two isoenzymes of xyloglucan endo-transglycosylase from Tropaeolum majus (2003), Plant Physiol. Biochem., 41, 431-437.
[Takeda 2004] Takeda, T.; Fry, S.C. Control of xyloglucan endotransglucosylase activity by salts and anionic polymers (2004), Planta, 219, 722-732.
[Saladie 2006] Saladie, M.; Rose, J.K.; Cosgrove, D.J.; Catala, C. Characterization of a new xyloglucan endotransglucosylase/hydrolase (XTH) from ripening tomato fruit and implications for the diverse modes of enzymic action (2006), Plant J., 47, 282-295.
[Bollok 2005] Bollok, M.; Henriksson, H.; Kallas, A.; Jahic, M.; Teeri, T.T.; Enfors, S.O. Production of poplar xyloglucan endotransglycosylase using the methylotrophic yeast Pichia pastoris (2005), Appl. Biochem. Biotechnol., 126, 61-77.
[Gustavsson 2005] Gustavsson, M.T.; Persson, P.V.; Iversen, T.; Martinelle, M.; Hult, K.; Teeri, T.T.; Brumer, H. Modification of cellulose fiber surfaces by use of a lipase and a xyloglucan endotransglycosylase (2005), Biomacromolecules, 6, 196-203.
[Hrmova 2007] Hrmova, M.; Farkas, V.; Lahnstein, J.; Fincher, G.B. A Barley xyloglucan xyloglucosyl transferase covalently links xyloglucan, cellulosic substrates, and (1,3;1,4)-beta-D-glucans (2007), J. Biol. Chem., 282, 12951-12962.
[Toikkanen 2007] Toikkanen, J.H.; Niku-Paavola, M.L.; Bailey, M.; Immanen, J.; Rintala, E.; Elomaa, P.; Helariutta, Y.; Teeri, T.H.; Fagerstroem, R. Expression of xyloglucan endotransglycosylases of Gerbera hybrida and Betula pendula in Pichia pastoris (2007), J. Biotechnol., 130, 161-170.
[Jimenez 2006] Jimenez, T.; Martin, I.; Labrador, E.; Dopico, B. The immunolocation of a xyloglucan endotransglucosylase/hydrolase specific to elongating tissues in Cicer arietinum suggests a role in the elongation of vascular cells (2006), J. Exp. Bot., 57, 3979-3988.
[Baumann 2007] Baumann, M.J.; Ekloef, J.M.; Michel, G.; Kallas, A.M.; Teeri, T.T.; Czjzek, M.; Brumer, H. Structural evidence for the evolution of xyloglucanase activity from xyloglucan endo-transglycosylases: Biological implications for cell wall metabolism (2007), Plant Cell, 19, 1947-1963.
[Miedes 2007] Miedes, E.; Lorences, E.P. The implication of xyloglucan endotransglucosylase/hydrolase (XTHs) in tomato fruit infection by Penicillium expansum Link. A (2007), J. Agric. Food Chem., 55, 9021-9026.
[Genovesi 2008] Genovesi, V.; Fornale, S.; Fry, S.C.; Ruel, K.; Ferrer, P.; Encina, A.; Sonbol, F.M.; Bosch, J.; Puigdomenech, P.; Rigau, J.; Caparros-Ruiz, D. ZmXTH1, a new xyloglucan endotransglucosylase/hydrolase in maize, affects cell wall structure and composition in Arabidopsis thaliana (2008), J. Exp. Bot., 59, 875-889.
[Liu 2007] Liu, Y.B.; Lu, S.M.; Zhang, J.F.; Liu, S.; Lu, Y.T. A xyloglucan endotransglucosylase/hydrolase involves in growth of primary root and alters the deposition of cellulose in Arabidopsis (2007), Planta, 226, 1547-1560.
[Song 2007] Song, L.; Wang, Y.; Lu, W.; Wu, G.; Jiang, Y.; Gao, H. Differential expressions of expansin and xyloglucan endotransglucosylase genes by adenosine triphosphate of cut carnation flowers during senescence (2007), Int. J. Agric. Res., 2, 945-951.
[Saura-Valls 2008] Saura-Valls, M.; Faure, R.; Brumer, H.; Teeri, T.T.; Cottaz, S.; Driguez, H.; Planas, A. Active-site mapping of a Populus xyloglucan endo-transglycosylase with a library of xylogluco-oligosaccharides (2008), J. Biol. Chem., 283, 21853-21863.
[Piens 2008] Piens, K.; Faure, R.; Sundqvist, G.; Baumann, M.J.; Saura-Valls, M.; Teeri, T.T.; Cottaz, S.; Planas, A.; Driguez, H.; Brumer, H. Mechanism-based labeling defines the free energy change for formation of the covalent glycosyl-enzyme intermediate in a xyloglucan endo-transglycosylase (2008), J. Biol. Chem., 283, 21864-21872.
[Fry 2008] Fry, S.C.; Mohler, K.E.; Nesselrode, B.H.; Frankova, L. Mixed-linkage beta-glucan: xyloglucan endotransglucosylase, a novel wall-remodelling enzyme from Equisetum (horsetails) and charophytic algae (2008), Plant J., 55, 240-252.
[Feng 2008] Feng, H.; Zhong, Y.; Xie, H.; Chen, J.; Li, J.; Lu, W. Differential expression and regulation of longan XET genes in relation to fruit growth (2008), Plant Sci., 174, 32-37.
[Alonso-Simon 2007] Alonso-Simon, A.; Garcia-Angulo, P.; Encina, A.E.; Alvarez, J.M.; Acebes, J.L.; Hayashi, T. Increase in XET activity in bean (Phaseolus vulgaris L.) cells habituated to dichlobenil (2007), Planta, 226, 765-771.
[Takeda 2008] Takeda, T.; Miller, J.G.; Fry, S.C. Anionic derivatives of xyloglucan function as acceptor but not donor substrates for xyloglucan endotransglucosylase activity (2008), Planta, 227, 893-905.
[Miedes 2009] Miedes, E.; Lorences, E.P. Xyloglucan endotransglucosylase/hydrolases (XTHs) during tomato fruit growth and ripening (2009), J. Plant Physiol., 166, 489-498.
[Mark 2008] Mark, P.; Baumann, M.J.; Ekloef, J.M.; Gullfot, F.; Michel, G.; Kallas, A.M.; Teeri, T.T.; Brumer, H.; Czjzek, M. Analysis of nasturtium TmNXG1 complexes by crystallography and molecular dynamics provides detailed insight into substrate recognition by family GH16 xyloglucan endo-transglycosylases and endo-hydrolases (2008), Proteins, 75, 820-836.
[Vaaje-Kolstad 2010a] Vaaje-Kolstad, G.; Farkas, V.; Fincher, G.B.; Hrmova, M. Barley xyloglucan xyloglucosyl transferases bind xyloglucan-derived oligosaccharides in their acceptor-binding regions in multiple conformational states (2010), Arch. Biochem. Biophys., 496, 61-68.
[Hrmova 2009] Hrmova, M.; Farkas, V.; Harvey, A.J.; Lahnstein, J.; Wischmann, B.; Kaewthai, N.; Ezcurra, I.; Teeri, T.T.; Fincher, G.B. Substrate specificity and catalytic mechanism of a xyloglucan xyloglucosyl transferase HvXET6 from barley (Hordeum vulgare L.) (2009), FEBS J., 276, 437-456.
[Maris 2009] Maris, A.; Suslov, D.; Fry, S.C.; Verbelen, J.P.; Vissenberg, K. Enzymic characterization of two recombinant xyloglucan endotransglucosylase/hydrolase (XTH) proteins of Arabidopsis and their effect on root growth and cell wall extension (2009), J. Exp. Bot., 60, 3959-3972.
[Stratilova 2010] Stratilova, E.; Ait-Mohand, F.; Rehulka, P.; Garajova, S.; Flodrova, D.; Rehulkova, H.; Farkas, V. Xyloglucan endotransglycosylases (XETs) from germinating nasturtium (Tropaeolum majus) seeds: Isolation and characterization of the major form (2010), Plant Physiol. Biochem., 48, 207-215.
[Atkinson 2009] Atkinson, R.; Johnston, S.; Yauk, Y.; Sharma, N.; Schroeder, R. Analysis of xyloglucan endotransglucosylase/hydrolase (XTH) gene families in kiwifruit and apple (2009), Postharvest Biol. Technol., 51, 149-157.
[Maris 2011] Maris, A.; Kaewthai, N.; Ekloef, J.M.; Miller, J.G.; Brumer, H.; Fry, S.C.; Verbelen, J.P.; Vissenberg, K. Differences in enzymic properties of five recombinant xyloglucan endotransglucosylase/hydrolase (XTH) proteins of Arabidopsis thaliana (2011), J. Exp. Bot., 62, 261-271.
[Harada 2011] Harada, T.; Torii, Y.; Morita, S.; Onodera, R.; Hara, Y.; Yokoyama, R.; Nishitani, K.; Satoh, S. Cloning, characterization, and expression of xyloglucan endotransglucosylase/hydrolase and expansin genes associated with petal growth and development during carnation flower opening (2011), J. Exp. Bot., 62, 815-823.
[Vaaje-Kolstad 2010b] Vaaje-Kolstad, G.; Farkas, V.; Hrmova, M.; Fincher, G.B. Xyloglucan xyloglucosyl transferases from barley (Hordeum vulgare L.) bind oligomeric and polymeric xyloglucan molecules in their acceptor binding sites (2010), Biochim. Biophys. Acta, 1800, 674-684.
[Nishikubo 2011] Nishikubo, N.; Takahashi, J.; Roos, A.A.; Derba-Maceluch, M.; Piens, K.; Brumer, H.; Teeri, T.T.; Stalbrand, H.; Mellerowicz, E.J. Xyloglucan endo-transglycosylase-mediated xyloglucan rearrangements in developing wood of hybrid aspen (2011), Plant Physiol., 155, 399-413.
[Lee 2010] Lee, J.; Burns, T.H.; Light, G.; Sun, Y.; Fokar, M.; Kasukabe, Y.; Fujisawa, K.; Maekawa, Y.; Allen, R.D. Xyloglucan endotransglycosylase/hydrolase genes in cotton and their role in fiber elongation (2010), Planta, 232, 1191-1205.
[Zhu 2013] Zhu, Q.; Zhang, Z.; Rao, J.; Huber, D.; Lv, J.; Hou, Y.; Song, K. Identification of xyloglucan endotransglucosylase/hydrolase genes (XTHs) and their expression in persimmon fruit as influenced by 1-methylcyclopropene and gibberellic acid during storage at ambient temperature (2013), Food Chem., 138, 471-477.
[Miedes 2013] Miedes, E.; Suslov, D.; Vandenbussche, F.; Kenobi, K.; Ivakov, A.; Van Der Straeten, D.; Lorences, E.P.; Mellerowicz, E.J.; Verbelen, J.P.; Vissenberg, K. Xyloglucan endotransglucosylase/hydrolase (XTH) overexpression affects growth and cell wall mechanics in etiolated Arabidopsis hypocotyls (2013), J. Exp. Bot., 64, 2481-2497.
[Munoz-Bertomeu 2013] Munoz-Bertomeu, J.; Miedes, E.; Lorences, E.P. Expression of xyloglucan endotransglucosylase/hydrolase (XTH) genes and XET activity in ethylene treated apple and tomato fruits (2013), J. Plant Physiol., 170, 1194-1201.
[Shi 2015a] Shi, Y.Z.; Zhu, X.F.; Miller, J.G.; Gregson, T.; Zheng, S.J.; Fry, S.C. Distinct catalytic capacities of two aluminium-repressed Arabidopsis thaliana xyloglucan endotransglucosylase/hydrolases, XTH15 and XTH31, heterologously produced in Pichia (2015), Phytochemistry, 112, 160-169.
[Simmons 2015] Simmons, T.; Mohler, K.; Holland, C.; Goubet, F.; Frankova¡, L.; Houston, D.; Hudson, A.; Meulewaeter, F.; Fry, S. Hetero-trans-beta-glucanase, an enzyme unique to Equisetum plants, functionalizes cellulose (2015), Plant J., 83, 753-769.
[Dogra 2016] Dogra, V.; Sharma, R.; Yelam, S. Xyloglucan endo-transglycosylase/hydrolase (XET/H) gene is expressed during the seed germination in Podophyllum hexandrum: a high altitude Himalayan plant (2016), Planta, 244, 205-215.
[Han 2015a] Han, Y.; Zhu, Q.; Zhang, Z.; Meng, K.; Hou, Y.; Ban, Q.; Suo, J.; Rao, J. Analysis of xyloglucan endotransglycosylase/hydrolase (XTH) genes and diverse roles of isoenzymes during persimmon fruit development and postharvest softening (2015), PLoS ONE, 10, e0123668.
[Han 2016a] Han, Y.; Ban, Q.; Hou, Y.; Meng, K.; Suo, J.; Rao, J. Isolation and characterization of two persimmon xyloglucan endotransglycosylase/hydrolase (XTH) genes that have divergent functions in cell wall modification and fruit postharvest softening (2016), Front. Plant Sci., 7, 624 .
[Zhang 2017] Zhang, Z.; Wang, N.; Jiang, S.; Xu, H.; Wang, Y.; Wang, C.; Li, M.; Liu, J.; Qu, C.; Liu, W.; Wu, S.; Chen, X.; Chen, X. Analysis of the xyloglucan endotransglucosylase/hydrolase gene family during apple fruit ripening and softening (2017), J. Agric. Food Chem., 65, 429-434 .
[Sharples 2017] Sharples, S.C.; Nguyen-Phan, T.C.; Fry, S.C. Xyloglucan endotransglucosylase/hydrolases (XTHs) are inactivated by binding to glass and cellulosic surfaces, and released in active form by a heat-stable polymer from cauliflower florets (2017), J. Plant Physiol., 218, 135-143 .
[Shi 2015b] Shi, Y.; Zhu, X.; Miller, J.; Gregson, T.; Zheng, S.; Fry, S. Distinct catalytic capacities of two aluminium-repressed Arabidopsis thaliana xyloglucan endotransglucosylase/hydrolases, XTH15 and XTH31, heterologously produced in Pichia (2015), Phytochemistry, 112, 160-169 .
[Olsen 2016] Olsen, S.; Popper, Z.; Krause, K. Two sides of the same coin xyloglucan endotransglucosylases/hydrolases in host infection by the parasitic plant Cuscuta (2016), Plant Signal. Behav., 11, e1145336 .
[Han 2015b] Han, Y.; Zhu, Q.; Zhang, Z.; Meng, K.; Hou, Y.; Ban, Q.; Suo, J.; Rao, J. Analysis of xyloglucan endotransglycosylase/hydrolase (XTH) genes and diverse roles of isoenzymes during persimmon fruit development and postharvest softening (2015), PLoS ONE, 10, e0123668 .
[Han 2016b] Han, Y.; Ban, Q.; Li, H.; Hou, Y.; Jin, M.; Han, S.; Rao, J. DkXTH8, a novel xyloglucan endotransglucosylase/hydrolase in persimmon, alters cell wall structure and promotes leaf senescence and fruit postharvest softening (2016), Sci. Rep., 6, 39155 .
[Li 2019] Li, Q.; Li, H.; Yin, C.; Wang, X.; Jiang, Q.; Zhang, R.; Ge, F.; Chen, Y.; Yang, L. Genome-wide identification and characterization of xyloglucan endotransglycosylase/hydrolase in ananas comosus during development (2019), Genes (Basel), 10, 537 .
[Morales-Quintana 2020] Morales-Quintana, L.; Beltran, D.; Mendez-Yanez, A.; Valenzuela-Riffo, F.; Herrera, R.; Moya-Leon, M.A. Characterization of FcXTH2, a novel xyloglucan endotransglycosylase/hydrolase enzyme of chilean strawberry with hydrolase activity (2020), Int. J. Mol. Sci., 21, 3380 .
[Yan 2019] Yan, J.; Huang, Y.; He, H.; Han, T.; Di, P.; Sechet, J.; Fang, L.; Liang, Y.; Scheller, H.; Mortimer, J.; Ni, L.; Jiang, M.; Hou, X.; Zhang, A.; Zhang, J. Xyloglucan endotransglucosylase-hydrolase30 negatively affects salt tolerance in Arabidopsis (2019), J. Exp. Bot., 70, 5495-5506 .
[Witasari 2019] Witasari, L.D.; Huang, F.C.; Hoffmann, T.; Rozhon, W.; Fry, S.C.; Schwab, W. Higher expression of the strawberry xyloglucan endotransglucosylase/hydrolase genes FvXTH9 and FvXTH6 accelerates fruit ripening (2019), Plant J., 100, 1237-1253 .
[Stratilova 2019] Stratilova, B.; Firakova, Z.; Klaudiny, J.; Sestak, S.; Kozmon, S.; Strouhalova, D.; Garajova, S.; Ait-Mohand, F.; Horvathova, A.; Farkas, V.; Stratilova, E.; Hrmova, M. Engineering the acceptor substrate specificity in the xyloglucan endotransglycosylase TmXET6.3 from nasturtium seeds (Tropaeolum majus L.) (2019), Plant Mol. Biol., 100, 181-197 .
[Morales-Quintana 2019] Morales-Quintana, L.; Carrasco-Orellana, C.; Beltran, D.; Moya-Leon, M.A.; Herrera, R. Molecular insights of a xyloglucan endo-transglycosylase/hydrolase of radiata pine (PrXTH1) expressed in response to inclination kinetics and computational study (2019), Plant Physiol. Biochem., 136, 155-161 .
[Kuluev 2018] Kuluev, B.; Berezhneva, Z.; Knyazev, A.; Nikonorov, Y.; Chemeris, A. Role of PtrXTH1 and PnXTH1 genes encoding xyloglucan endo-transglycosylases in regulation of growth and adaptation of plants to stress factors (2018), Russ. J. Plant Physiol., 65, 38-48 .